Hydroxylation: reactions of human microbiome metabolites

Source: MiMeDB, the Microbial Metabolites Database

Reactions (main precursor => main product)
2-Octaprenylphenol => 2-Octaprenyl-6-hydroxyphenol; enzyme: 2-octaprenylphenol hydroxylase; found in 1 microbe, among them Escherichia coli; source PathBank
2-methoxy-6-(all-trans-octaprenyl)phenol => 2-Octaprenyl-6-methoxy-1,4-benzoquinol; enzyme: 2-octaprenyl-6-methoxyphenol hydroxylase; found in 1 microbe, among them Escherichia coli; source PathBank
6-Methoxy-3-methyl-2-all-trans-octaprenyl-1,4-benzoquinol => 3-demethylubiquinol-8; enzyme: 3-demethoxyubiquinol 3-hydroxylase; found in 1 microbe, among them Escherichia coli; source PathBank
3-Hydroxycinnamic acid => 2-Hydroxy-3-(4-hydroxyphenyl)propenoic acid; enzyme: 3-(3-hydroxy-phenyl)propionate/3-hydroxycinnamic acid hydroxylase; found in 1 microbe, among them Escherichia coli; source PathBank
3-(3-Hydroxyphenyl)propanoic acid => 3-(2,3-Dihydroxyphenyl)propanoate; enzyme: 3-(3-hydroxy-phenyl)propionate/3-hydroxycinnamic acid hydroxylase; found in 1 microbe, among them Escherichia coli; source PathBank
2-Octaprenyl-3-methyl-6-methoxy-1,4-benzoquinol => 2-Octaprenyl-3-methyl-5-hydroxy-6-methoxy-1,4-benzoquinol; enzyme: 3-demethoxyubiquinol 3-hydroxylase; found in 1 microbe, among them Escherichia coli; source PathBank
Sphinganine => Phytosphingosine; enzyme: Sphingolipid C4-hydroxylase SUR2; found in 1 microbe; source PathBank
D-Limonene => Aromatic oxo acid; enzyme: Limonene hydroxylase; found in 1 microbe, among them Geobacillus stearothermophilus; source RHEA
alpha-Ketoglutarate => Succinic acid; enzyme: Putative prolyl 4-hydroxylase; found in 1 microbe; source RHEA
Progesterone => Tetra-mu3-sulfido-tetrairon(2+); enzyme: Cytochrome P450(MEG); found in 1 microbe, among them Bacillus megaterium; source RHEA
beta-Carotene => Zeaxanthin; enzyme: Beta-carotene hydroxylase; found in 3 microbes, among them Pantoea ananatis, Paracoccus sp. N81106; source RHEA
5-b-Cholestane-3a ,7a ,12a-triol => di-mu-Sulfido-diiron(2+); enzyme: Vitamin D(3) 25-hydroxylase; found in 1 microbe; source RHEA
6-deoxyerythronolide B => erythronolide B; enzyme: 6-deoxyerythronolide B hydroxylase; found in 1 microbe, among them Saccharopolyspora erythraea; source RHEA
alpha-Ketoglutarate => Succinic acid; enzyme: 50S ribosomal protein L16 3-hydroxylase; found in 1 microbe, among them Escherichia coli; source RHEA
di-mu-Sulfido-diiron(1+) => di-mu-Sulfido-diiron(2+); enzyme: 2-hydroxy-5-methyl-1-naphthoate 7-hydroxylase; found in 1 microbe; source RHEA
Hydrogen Ion => Water; enzyme: Sphingolipid C4-hydroxylase SUR2; found in 1 microbe, among them Saccharomyces cerevisiae; source RHEA
Hydrogen Ion => Water; enzyme: Ceramide very long chain fatty acid hydroxylase SCS7; found in 1 microbe, among them Saccharomyces cerevisiae; source RHEA
Vitamin D3 => Calcidiol; enzyme: Vitamin D3 dihydroxylase; found in 1 microbe; source RHEA
Calcidiol => Calcitriol; enzyme: Vitamin D3 dihydroxylase; found in 1 microbe; source RHEA
di-mu-Sulfido-diiron(1+) => di-mu-Sulfido-diiron(2+); enzyme: Cytochrome P450 CYP107DY1; found in 1 microbe, among them Priestia megaterium; source RHEA
S-Adenosylmethionine => 5'-Deoxyadenosine; enzyme: Bacteriochlorophyllide c C-7(1)-hydroxylase; found in 1 microbe; source RHEA
alpha-Ketoglutarate => Succinic acid; enzyme: Prolyl 3,4-dihydroxylase TPA1; found in 2 microbes, among them Saccharomyces cerevisiae, Schizosaccharomyces pombe; source RHEA
Hydrogen Ion => Water; enzyme: Ubiquinone hydroxylase UbiM; found in 3 microbes, among them Neisseria meningitidis, Escherichia coli, Rhodospirillum rubrum; source RHEA
(9Z)-octadecenoic acid => (12R)-hydroxy-(9Z)-octadecenoic acid; enzyme: Oleate hydroxylase FAH12; found in 1 microbe; source RHEA
FMNH2 => Flavin mononucleotide; enzyme: Cytochrome P450 52-M1; found in 3 microbes, among them Starmerella bombicola; source RHEA
FMNH2 => Flavin mononucleotide; enzyme: Cytochrome P450 52-M1; found in 1 microbe, among them Starmerella bombicola; source RHEA
tetradecanoate (n-C14:0) => 3-Hydroxymyristate; enzyme: Fatty-acid peroxygenase; found in 1 microbe, among them Bacillus subtilis; source RHEA
hexadecanoic acid => 2-hydroxyhexadecanoic acid; enzyme: Fatty-acid peroxygenase; found in 1 microbe, among them Bacillus subtilis; source RHEA
Arachidic acid => 2-hydroxyicosanoic acid; enzyme: Fatty-acid peroxygenase; found in 1 microbe, among them Bacillus subtilis; source RHEA
Octadecanoate (N-C18:0) => 2-hydroxyoctadecanoic acid; enzyme: Fatty-acid peroxygenase; found in 1 microbe, among them Bacillus subtilis; source RHEA
tetradecanoate (n-C14:0) => (2S)-hydroxytetradecanoic acid; enzyme: Fatty-acid peroxygenase; found in 1 microbe, among them Bacillus subtilis; source RHEA